Type: synthetic organic

Targets:
mGlu1 receptor [Grm1] (agonist, full agonist; pKi 5.6; rat; PMID 11080213)
mGlu2 receptor [Grm2] (agonist, full agonist; pKi 6.8-7.0; rat; PMID 9504391, 10884552)
mGlu2 receptor [GRM2] (agonist, full agonist; pKi 6.3; human; PMID 10530814)
mGlu3 receptor [GRM3] (agonist, full agonist; pKi 7.4; human; PMID 10530814)
mGlu3 receptor [Grm3] (agonist, full agonist; pKi 6.5; rat; PMID 10884552)
mGlu4 receptor [Grm4] (agonist, full agonist; pIC50 4.3-5.0; rat; PMID 1330184)
mGlu5 receptor [Grm5] (agonist, full agonist; pIC50 5.8; rat; PMID 11080213)
mGlu6 receptor [Grm6] (agonist, full agonist; pEC50 5.2; rat; PMID 9833633)
mGlu6 receptor [GRM6] (agonist, full agonist; pEC50 6.2; human; PMID 9144651)
mGlu7 receptor [GRM7] (agonist, full agonist; pKi 4.3; human; PMID 11138847)
mGlu8 receptor [GRM8] (agonist, full agonist; pIC50 6.1-6.3; human; PMID 10216218)
mGlu8 receptor [Grm8] (agonist, full agonist; pEC50 6.2; rat; PMID 9016353)

Ligand: L-CCG-I